EPRS: innate immunity interactions
Curated in InnateDB. Organism: Homo sapiens.

- RNF2 (RING1B) physically associates with EPRS (physical association). anti bait coimmunoprecipitation, epithelial cell, prostate gland, PMID 24457600